Dulcose (cpd01171) in ModelSEED biochemistry

formula C6H14O6, charge 0, mass 182.0; SMILES OC[C@@H](O)[C@H](O)[C@H](O)[C@@H](O)CO; InChIKey FBPFZTCFMRRESA-GUCUJZIJSA-N

Synonyms: (2R,3S,4R,5S)-hexane-1,2,3,4,5,6-hexol; D-Dulcitol; D-galactitol; Dulcitol; Euonymit; Galactitol; L-galactitol; Melampyrin

KEGG C01697; MetaCyc GALACTITOL; ChEBI 16813; BiGG galt

Formed in:
- Dulcose [inside] <=> Dulcose [outside] (rxn08587)
- NADH + H+ + Galactose <=> NAD + Dulcose (rxn11551, EC 1.1.1.21)
- NADPH + H+ + Galactose <=> NADP + Dulcose (rxn11552, EC 1.1.1.21)
- H+ [outside] + Dulcose [outside] <=> H+ [inside] + Dulcose [inside] (rxn12583)
- NADH + H+ + beta D-Galactose <=> NAD + Dulcose (rxn15122, EC 1.1.1.21)
- NADH + H+ + alpha-D-Galactose <=> NAD + Dulcose (rxn15123, EC 1.1.1.21)
- NADPH + H+ + beta D-Galactose <=> NADP + Dulcose (rxn15126, EC 1.1.1.21)
- NADPH + H+ + alpha-D-Galactose <=> NADP + Dulcose (rxn15127, EC 1.1.1.21)
- H2O [inside] + ATP [inside] + Dulcose [outside] => ADP [inside] + Phosphate [inside] + H+ [inside] + Dulcose [inside] (rxn29768)
- H2O + Galactitol 1-phosphate => Phosphate + Dulcose (rxn45414, EC 3.1.3.50)
Consumed in:
- NADH + Dulcose => NAD + 3 H+ + Galactose (rxn00809, EC 1.1.1.21)
- NADPH + Dulcose => NADP + 3 H+ + Galactose (rxn00811, EC 1.1.1.21)
- NAD + Dulcose <=> NADH + H+ + D-Tagatose (rxn02095, EC 1.1.1.16)
- Phosphoenolpyruvate [inside] + Dulcose [outside] <=> Pyruvate [inside] + Galactitol 1-phosphate [inside] (rxn05567)
- Dulcose + Protein N-pros-phosphohistidine <=> Galactitol 1-phosphate + Protein histidine (rxn06934, EC 2.7.1.69)
- NAD + Dulcose <=> NADH + H+ + L-xylo-3-hexulose (rxn22377, EC 1.1.1.-)
- Dulcose + Acceptor <=> L-Sorbose + Donor-H2 (rxn22379)
- H+ [inside] + Dulcose [outside] + PTSH-PHOSPHORYLATED [inside] <=> Galactitol 1-phosphate [inside] + Protein-Histidines [inside] (rxn44152, EC 2.7.1.200)
- NAD + Dulcose <=> NADH + H+ + keto-L-tagatose (rxn47298, EC 1.1.1.406)
- Dulcose [outside] + N(pros)-phospho-L-histidyl-[protein] [inside] <=> Galactitol 1-phosphate [inside] + L-histidyl-[protein] [inside] (rxn52775)